Regulon: T-box(Ile) regulon
Species: Corynebacterium urealyticum DSM 7109
Database: RegPrecise 3
Biological process: Amino acid metabolism
Effector: Ile-tRNA
Regulator family: RF00230
Regulog: T-box(Ile) - Corynebacteriaceae
Regulator type: RNA regulatory element
Size: 1 genes in 1 operons
Method: comparative genomics reconstruction; positions are relative to the first gene's start codon

Regulated operons:
Operon ileS
  Element: CAAGATAAGAGGAAG... at -131 (score 32.1)
  ileS (cur_1195): Isoleucyl-tRNA synthetase (EC 6.1.1.5)
